EC 1.14.14.132: (-)-4'-demethyl-deoxypodophyllotoxin 4-hydroxylase (BRENDA)
Reaction: (-)-4'-demethyldeoxypodophyllotoxin + [reduced NADPH-hemoprotein reductase] + O2 = (-)-4'-demethylepipodophyllotoxin + [oxidized NADPH-hemoprotein reductase] + H2O
Class: Oxidoreductases > Acting on paired donors, with incorporation or reduction of molecular oxygen > With reduced flavin or flavoprotein as one donor, and incorporation of one atom of oxygen into the other donor
Synonyms: CYP82D61, EC 1.14.13.214
MetaCyc pathways: (-)-4'-demethyl-epipodophyllotoxin biosynthesis

Protein:
- CYP82D61 (A0A0N7F297) (or Sinopodophyllum hexandrum, gene CYP82D61); Sinopodophyllum hexandrum [Lau 2015]

Substrates and products:
- (-)-4'-demethyl-deoxypodophyllotoxin + [reduced NADPH-hemoprotein reductase] + O2 -> (-)-4'-demethylepipodophyllotoxin + [oxidized NADPH-hemoprotein reductase] + H2O; Sinopodophyllum hexandrum [Lau 2015]

Function:
- metabolism (the enzyme is involved in the biosynthesis of (-)-4'-demethylepipodophyllotoxin (the etoposide aglycone), a naturally occurring lignan that is the immediate precursor of etoposide and, unlike podophyllotoxin, a potent topoisomerase inhibitor. Biosynthetic pathway of (-)-podophyllotoxin, overview); Sinopodophyllum hexandrum [Lau 2015]

Cloning:
- gene CYP82D61, expression analysis by qRT-PCR analysis, transcriptome mining to identify biosynthetic genes in the podophyllotoxin pathway, Agrobacterium-mediated functional transient expression in Nicotiana benthamiana; Sinopodophyllum hexandrum [Lau 2015]

Application:
- synthesis (recombinant coexpression of the genes involved in the podophyllotoxin pathway permits to reconstitute the pathway to (-)-4'-demethylepipodophyllotoxin (the etoposide aglycone), a naturally occurring lignan that is the immediate precursor of etoposide and, unlike podophyllotoxin, a potent topoisomerase inhibitor, for production of the etoposide aglycone in tobacco and circumvent the need for cultivation of mayapple and semisynthetic epimerization and demethylation of podophyllotoxin); Sinopodophyllum hexandrum [Lau 2015]

References:
[Lau 2015] Lau, W.; Sattely, E. Six enzymes from mayapple that complete the biosynthetic pathway to the etoposide aglycone (2015), Science, 349, 1224-1228.